Listeria monocytogenes 10403S: enzymatic reactions outside pathways, EC 6.5

Source: 10403s_RastCyc

Reactions:
- (deoxynucleotides)(m) + DNAn + NAD+ <=> (deoxynucleotides)(m) + β-nicotinamide D-ribonucleotide + AMP (EC 6.5.1.2; DNA-LIGASE-NAD+-RXN)
   enzyme: DNA ligase (EC 6.5.1.2), encoded by LMRG_02513
